One subsystem of Koduru2022 - Lactobacillus casei LC5 (BioModels MODEL2210190003), a genome-scale metabolic model of Lacticaseibacillus casei: 171 reactions and 132 genes (part 1 of 2).

reaction | equation | compartment | EC | gene rule | PMID
L-2-hydroxyisocaproate transport (H+ symport) | L-2-hydroxyisocaproate [cytosol] + H+ [cytosol] ⇌ L-2-hydroxyisocaproate [unknownCompartment2] + H+ [unknownCompartment2] | several | - | - | -
2-methylbutanal transport | 2-Methylbutanal [cytosol] ⇌ 2-Methylbutanal [unknownCompartment2] | several | - | - | -
2-methylbutanoic acid transport (H-symport) | 2-methyl butanoic acid [cytosol] + H+ [cytosol] ⇌ 2-methyl butanoic acid [unknownCompartment2] + H+ [unknownCompartment2] | several | - | - | -
2-methylbutanol transport | 2-methylbutanol [cytosol] ⇌ 2-methylbutanol [unknownCompartment2] | several | - | - | -
2-methylpropanoic acid transport (H-symport) | 2-methylpropanoic acid [cytosol] + H+ [cytosol] ⇌ 2-methylpropanoic acid [unknownCompartment2] + H+ [unknownCompartment2] | several | - | - | -
3-methylbutanal transport | 3-methylbutanal [cytosol] ⇌ 3-methylbutanal [unknownCompartment2] | several | - | - | -
3-methylbutanoic acid transport (H-symport) | 3-methylbutanoic acid [cytosol] + H+ [cytosol] ⇌ 3-methylbutanoic acid [unknownCompartment2] + H+ [unknownCompartment2] | several | - | - | -
3-methylbutanol transport | 3-methylbutanol [cytosol] ⇌ 3-methylbutanol [unknownCompartment2] | several | - | - | -
acetaldehyde reversible transport | Acetaldehyde [unknownCompartment2] ⇌ Acetaldehyde [cytosol] | several | - | - | -
N-acetylgalactosamine transport via PEP:Pyr PTS | N-Acetyl-D-galactosamine [unknownCompartment2] + Phosphoenolpyruvate [cytosol] → N-acetylgalactosamine 6-phosphate [cytosol] + Pyruvate [cytosol] | several | 2.7.1.69 | COBRAProtein43 [BGL52_RS13980] and COBRAProtein44 [BGL52_RS13985] and COBRAProtein45 [BGL52_RS13990] and COBRAProtein42 [BGL52_RS09150] and COBRAProtein41 [BGL52_RS09145] | -
pyruvate reversible transport via proton symport | H+ [unknownCompartment2] + Pyruvate [unknownCompartment2] ⇌ H+ [cytosol] + Pyruvate [cytosol] | several | - | - | -
arbutin transport via PEP Pyr PTS | Arbutin [unknownCompartment2] + Phosphoenolpyruvate [cytosol] ⇌ Arbutin 6-phosphate [cytosol] + Pyruvate [cytosol] | several | 2.7.1.69 | COBRAProtein41 [BGL52_RS09145] | -
D glucosamine transport via PEP Pyr PTS | D-Glucosamine [unknownCompartment2] + Phosphoenolpyruvate [cytosol] ⇌ D-Glucosamine 6-phosphate [cytosol] + Pyruvate [cytosol] | several | 2.7.1.69 | COBRAProtein41 [BGL52_RS09145] | -
N-Acetyl-D-glucosamine transport via PEP:Pyr PTS | N-Acetyl-D-glucosamine [unknownCompartment2] + Phosphoenolpyruvate [cytosol] → N-Acetyl-D-glucosamine 6-phosphate [cytosol] + Pyruvate [cytosol] | several | 2.7.1.69 | (COBRAProtein47 [BGL52_RS14155] and COBRAProtein42 [BGL52_RS09150] and COBRAProtein41 [BGL52_RS09145]) or (COBRAProtein42 [BGL52_RS09150] and COBRAProtein41 [BGL52_RS09145]) | -
acetate transport in/out via proton symport | Acetate [unknownCompartment2] + H+ [unknownCompartment2] ⇌ Acetate [cytosol] + H+ [cytosol] | several | - | - | -
Acetoin ABC transporter | (R)-Acetoin [unknownCompartment2] + ATP [cytosol] + H2O [cytosol] → (R)-Acetoin [cytosol] + ADP [cytosol] + H+ [cytosol] + Phosphate [cytosol] | several | - | COBRAProtein60 [BGL52_RS11225] | -
(R)-acetoin diffusion | (R)-Acetoin [unknownCompartment2] ⇌ (R)-Acetoin [cytosol] | several | - | - | -
D alanine transport inout via proton symport | D-Alanine [unknownCompartment2] + H+ [unknownCompartment2] ⇌ D-Alanine [cytosol] + H+ [cytosol] | several | - | COBRAProtein73 [BGL52_RS04045] or COBRAProtein84 [BGL52_RS02820] | -
L alanine transport inout via proton symport | L-Alanine [unknownCompartment2] + H+ [unknownCompartment2] ⇌ L-Alanine [cytosol] + H+ [cytosol] | several | - | - | -
L-arabinoase extracellular transport | L-Arabinose [unknownCompartment2] ⇌ L-Arabinose [cytosol] | several | - | COBRAProtein94 [BGL52_RS09140] | -
L-arginine transport in via proton symport | L-Arginine [unknownCompartment2] + H+ [unknownCompartment2] ⇌ L-Arginine [cytosol] + H+ [cytosol] | several | - | - | -
L-asparagine transport in via proton symport | L-Asparagine [unknownCompartment2] + H+ [unknownCompartment2] ⇌ L-Asparagine [cytosol] + H+ [cytosol] | several | - | - | -
L-aspartate transport in via proton symport | L-Aspartate [unknownCompartment2] + H+ [unknownCompartment2] ⇌ L-Aspartate [cytosol] + H+ [cytosol] | several | - | - | -
(R,R)-butanediol transport in/out via diffusion reversible | (R,R)-2,3-Butanediol [cytosol] ⇌ (R,R)-2,3-Butanediol [unknownCompartment2] | several | - | - | -
Biotin uptake | Biotin [unknownCompartment2] + H+ [unknownCompartment2] → Biotin [cytosol] + H+ [cytosol] | several | - | - | -
benzaldehyde transport | Benzaldehyde [cytosol] ⇌ Benzaldehyde [unknownCompartment2] | several | - | - | -
cellobiose transport via PEP:Pyr PTS | cellobiose [unknownCompartment2] + Phosphoenolpyruvate [cytosol] → 6-Phospho-beta-D-glucosyl-(1,4)-D-glucose [cytosol] + Pyruvate [cytosol] | several | 2.7.1.69 | (COBRAProtein136 [BGL52_RS14965] or COBRAProtein130 [BGL52_RS05410] or COBRAProtein131 [BGL52_RS10430] or COBRAProtein133 [BGL52_RS13795] or COBRAProtein129 [BGL52_RS02955]) and COBRAProtein135 [BGL52_RS14960] and (COBRAProtein132 [BGL52_RS10445] or COBRAProtein127 [BGL52_RS01440] or COBRAProtein128 [BGL52_RS02055] or COBRAProtein134 [BGL52_RS13825]) and COBRAProtein42 [BGL52_RS09150] and COBRAProtein41 [BGL52_RS09145] | -
choline transport via ABC system | ATP [cytosol] + Choline [unknownCompartment2] + H2O [cytosol] → ADP [cytosol] + Choline [cytosol] + H+ [cytosol] + Phosphate [cytosol] | several | - | COBRAProtein139 [BGL52_RS13435] and COBRAProtein138 [BGL52_RS13430] | -
Citrate/lactate exchange | Citrate [unknownCompartment2] + L-Lactate [cytosol] → Citrate [cytosol] + L-Lactate [unknownCompartment2] | several | - | - | -
citrate transport in/out via proton symport | Citrate [unknownCompartment2] + H+ [unknownCompartment2] ⇌ Citrate [cytosol] + H+ [cytosol] | several | - | COBRAProtein146 [BGL52_RS09655] | -
CO2 transport out via diffusion | CO2 [unknownCompartment2] ⇌ CO2 [cytosol] | several | - | - | -
cytosine transport in/out via proton symporter | Cytosine [unknownCompartment2] + H+ [unknownCompartment2] ⇌ Cytosine [cytosol] + H+ [cytosol] | several | - | COBRAProtein147 [BGL52_RS10495] | -
L-cysteine transport in via proton symport | L-Cysteine [unknownCompartment2] + H+ [unknownCompartment2] ⇌ L-Cysteine [cytosol] + H+ [cytosol] | several | - | - | -
Dihydroxyacetone transport via facilitated diffusion | Dihydroxyacetone [unknownCompartment2] ⇌ Dihydroxyacetone [cytosol] | several | - | COBRAProtein172 [BGL52_RS02920] | -
diacetyl diffusion | Diacetyl [cytosol] ⇌ Diacetyl [unknownCompartment2] | several | - | - | -
D-lactate transport via proton symport | H+ [unknownCompartment2] + D-Lactate [unknownCompartment2] ⇌ H+ [cytosol] + D-Lactate [cytosol] | several | - | - | -
deoxyribose transport in via proton symporter | Deoxyribose [unknownCompartment2] + H+ [unknownCompartment2] → Deoxyribose [cytosol] + H+ [cytosol] | several | - | - | -
ethanol transport in/out via diffusion | Ethanol [unknownCompartment2] ⇌ Ethanol [cytosol] | several | - | - | -
iron II transport via ABC system | ATP [cytosol] + Fe2 [unknownCompartment2] + H2O [cytosol] → ADP [cytosol] + Fe2 [cytosol] + H+ [cytosol] + Phosphate [cytosol] | several | - | COBRAProtein201 [BGL52_RS09440] | -
folate transport via proton simport | Folate [unknownCompartment2] + H+ [unknownCompartment2] ⇌ Folate [cytosol] + H+ [cytosol] | several | - | COBRAProtein209 [BGL52_RS11275] | -
formate transport in via proton symport | Formate [unknownCompartment2] + H+ [unknownCompartment2] ⇌ Formate [cytosol] + H+ [cytosol] | several | - | - | -
D-fructose transport via PEP:Pyr PTS | D-Fructose [unknownCompartment2] + Phosphoenolpyruvate [cytosol] → D-Fructose 1-phosphate [cytosol] + Pyruvate [cytosol] | several | 2.7.1.69 | ((COBRAProtein212 [BGL52_RS01945] and (((COBRAProtein210 [BGL52_RS01575] or COBRAProtein214 [BGL52_RS02205] or COBRAProtein135 [BGL52_RS14960] or COBRAProtein219 [BGL52_RS14105]) and (COBRAProtein217 [BGL52_RS10845] or COBRAProtein215 [BGL52_RS02210] or COBRAProtein211 [BGL52_RS01580])) or COBRAProtein213 [BGL52_RS01950])) or COBRAProtein218 [BGL52_RS13585]) and COBRAProtein42 [BGL52_RS09150] and COBRAProtein41 [BGL52_RS09145] and COBRAProtein216 [BGL52_RS07060] | -
L-fucose transport via proton symport | L-Fucose [unknownCompartment2] + H+ [unknownCompartment2] ⇌ L-Fucose [cytosol] + H+ [cytosol] | several | - | - | -
4-aminobutyrate transport in/out via proton symport | 4-Aminobutanoate [unknownCompartment2] + H+ [unknownCompartment2] ⇌ 4-Aminobutanoate [cytosol] + H+ [cytosol] | several | - | COBRAProtein228 [BGL52_RS02735] | -
Galactitol transport via PEP:Pyr PTS | Galactitol [unknownCompartment2] + Phosphoenolpyruvate [cytosol] → Galactitol 1-phosphate [cytosol] + Pyruvate [cytosol] | several | 2.7.1.69 | (COBRAProtein242 [BGL52_RS13855] or COBRAProtein244 [BGL52_RS14395] or COBRAProtein239 [BGL52_RS13245]) and COBRAProtein241 [BGL52_RS13850] and (COBRAProtein240 [BGL52_RS13845] or COBRAProtein243 [BGL52_RS14110]) and COBRAProtein42 [BGL52_RS09150] and COBRAProtein41 [BGL52_RS09145] | -
D-gluconate transport via proton symport | D-Gluconate [unknownCompartment2] + H+ [unknownCompartment2] ⇌ D-Gluconate [cytosol] + H+ [cytosol] | several | - | COBRAProtein254 [BGL52_RS01270] | -
D-glucose transport via PEP:Pyr PTS | D-Glucose [unknownCompartment2] + Phosphoenolpyruvate [cytosol] → D-Glucose 6-phosphate [cytosol] + Pyruvate [cytosol] | several | 2.7.1.69 | (COBRAProtein47 [BGL52_RS14155] and COBRAProtein42 [BGL52_RS09150] and COBRAProtein41 [BGL52_RS09145]) or (COBRAProtein42 [BGL52_RS09150] and COBRAProtein41 [BGL52_RS09145]) | -
L glutamine transport via proton symport | L-Glutamine [unknownCompartment2] + H+ [unknownCompartment2] ⇌ L-Glutamine [cytosol] + H+ [cytosol] | several | - | - | -
L-glutamine transport via ABC system | ATP [cytosol] + L-Glutamine [unknownCompartment2] + H2O [cytosol] → ADP [cytosol] + L-Glutamine [cytosol] + H+ [cytosol] + Phosphate [cytosol] | several | 3.6.3.21 | (COBRAProtein269 [BGL52_RS15190] and COBRAProtein268 [BGL52_RS15170]) or (COBRAProtein262 [BGL52_RS06625] and COBRAProtein261 [BGL52_RS06620] and COBRAProtein260 [BGL52_RS06615]) or (COBRAProtein264 [BGL52_RS07050] and COBRAProtein263 [BGL52_RS07045]) or (COBRAProtein267 [BGL52_RS10130] and COBRAProtein266 [BGL52_RS10125] and COBRAProtein250 [BGL52_RS10120] and COBRAProtein265 [BGL52_RS10115]) | -
L glutamate transport via proton symport | L-Glutamate [unknownCompartment2] + H+ [unknownCompartment2] ⇌ L-Glutamate [cytosol] + H+ [cytosol] | several | - | - | -
L glutamate transport via ABC system | ATP [cytosol] + L-Glutamate [unknownCompartment2] + H2O [cytosol] → ADP [cytosol] + L-Glutamate [cytosol] + H+ [cytosol] + Phosphate [cytosol] | several | 3.6.3.21 | COBRAProtein264 [BGL52_RS07050] or COBRAProtein278 [BGL52_RS14920] | -
glycine betaine transport via ABC system | ATP [cytosol] + Glycine betaine [unknownCompartment2] + H2O [cytosol] → ADP [cytosol] + Glycine betaine [cytosol] + H+ [cytosol] + Phosphate [cytosol] | several | - | COBRAProtein139 [BGL52_RS13435] and COBRAProtein138 [BGL52_RS13430] | -
glycolate transport via proton symport | Glycolate [unknownCompartment2] + H+ [unknownCompartment2] ⇌ Glycolate [cytosol] + H+ [cytosol] | several | - | - | -
Glycerol-3-phosphate transport via ABC system | ATP [cytosol] + sn-Glycerol 3-phosphate [unknownCompartment2] + H2O [cytosol] → ADP [cytosol] + sn-Glycerol 3-phosphate [cytosol] + H+ [cytosol] + Phosphate [cytosol] | several | - | COBRAProtein286 [BGL52_RS04975] or COBRAProtein285 [BGL52_RS04970] | -
glycerol transport via uniport (facilitated diffusion) | Glycerol [unknownCompartment2] → Glycerol [cytosol] | several | - | COBRAProtein287 [BGL52_RS03710] or COBRAProtein172 [BGL52_RS02920] | -
glycine transport inout via proton symport | Glycine [unknownCompartment2] + H+ [unknownCompartment2] ⇌ Glycine [cytosol] + H+ [cytosol] | several | - | COBRAProtein290 [BGL52_RS10775] or COBRAProtein291 [BGL52_RS10780] or COBRAProtein289 [BGL52_RS05185] | -
guanine transport in via proton symport | Guanine [unknownCompartment2] + H+ [unknownCompartment2] → Guanine [cytosol] + H+ [cytosol] | several | - | COBRAProtein306 [BGL52_RS00775] | -
H2O transport via diffusion | H2O [unknownCompartment2] ⇌ H2O [cytosol] | several | - | - | -
L-histidine transport in via proton symport | H+ [unknownCompartment2] + L-Histidine [unknownCompartment2] ⇌ H+ [cytosol] + L-Histidine [cytosol] | several | - | - | -
hydroxyphenyl lactate transport (H symport) | (R)-3-(4-Hydroxyphenyl)lactate [cytosol] + H+ [cytosol] ⇌ (R)-3-(4-Hydroxyphenyl)lactate [unknownCompartment2] + H+ [unknownCompartment2] | several | - | - | -
hypoxanthine transport in via proton symport | H+ [unknownCompartment2] + Hypoxanthine [unknownCompartment2] → H+ [cytosol] + Hypoxanthine [cytosol] | several | - | COBRAProtein306 [BGL52_RS00775] | -
L-isoleucine transport via ABC system | ATP [cytosol] + H2O [cytosol] + L-Isoleucine [unknownCompartment2] → ADP [cytosol] + H+ [cytosol] + L-Isoleucine [cytosol] + Phosphate [cytosol] | several | - | COBRAProtein267 [BGL52_RS10130] and COBRAProtein268 [BGL52_RS15170] | -
L isoeucine transport inout via proton symport | H+ [unknownCompartment2] + L-Isoleucine [unknownCompartment2] ⇌ H+ [cytosol] + L-Isoleucine [cytosol] | several | - | COBRAProtein679 [BGL52_RS01310] or COBRAProtein678 [BGL52_RS00170] | -
imidazole lactate transport (H+ symport) | H+ [cytosol] + imidazole lactate [cytosol] ⇌ H+ [unknownCompartment2] + imidazole lactate [unknownCompartment2] | several | - | - | -
indolelactate diffusion | Indolelactate [cytosol] → Indolelactate [unknownCompartment2] | several | - | - | -
inosine transport in via proton symport | H+ [unknownCompartment2] + Inosine [unknownCompartment2] ⇌ H+ [cytosol] + Inosine [cytosol] | several | - | - | -
L-leucine transport via ABC system | ATP [cytosol] + H2O [cytosol] + L-Leucine [unknownCompartment2] → ADP [cytosol] + H+ [cytosol] + L-Leucine [cytosol] + Phosphate [cytosol] | several | - | COBRAProtein267 [BGL52_RS10130] and COBRAProtein268 [BGL52_RS15170] | -
L leucine transport inout via proton symport | H+ [unknownCompartment2] + L-Leucine [unknownCompartment2] ⇌ H+ [cytosol] + L-Leucine [cytosol] | several | - | COBRAProtein679 [BGL52_RS01310] or COBRAProtein678 [BGL52_RS00170] | -
L-lactate reversible transport via proton symport | H+ [cytosol] + L-Lactate [cytosol] → H+ [unknownCompartment2] + L-Lactate [unknownCompartment2] | several | - | - | -
L-lysine transport in/out via proton symport | H+ [unknownCompartment2] + L-Lysine [unknownCompartment2] ⇌ H+ [cytosol] + L-Lysine [cytosol] | several | - | COBRAProtein341 [BGL52_RS09535] | -
Malate/Lactate exchange | L-Lactate [cytosol] + L-Malate [unknownCompartment2] → L-Lactate [unknownCompartment2] + L-Malate [cytosol] | several | 4.1.1.101 | COBRAProtein345 [BGL52_RS03360] | -
malate symporter | H+ [unknownCompartment2] + L-Malate [unknownCompartment2] → H+ [cytosol] + L-Malate [cytosol] | several | - | COBRAProtein345 [BGL52_RS03360] | -
D-mannose transport via PEP:Pyr PTS | D-Mannose [unknownCompartment2] + Phosphoenolpyruvate [cytosol] → D-Mannose 6-phosphate [cytosol] + Pyruvate [cytosol] | several | 2.7.1.69 | COBRAProtein352 [BGL52_RS15025] and COBRAProtein351 [BGL52_RS15020] and COBRAProtein42 [BGL52_RS09150] and COBRAProtein41 [BGL52_RS09145] | -
melibiose transport in via symport | H+ [unknownCompartment2] + Melibiose [unknownCompartment2] → H+ [cytosol] + Melibiose [cytosol] | several | - | COBRAProtein356 [BGL52_RS09420] | -
L-methionine transport via ABC system | ATP [cytosol] + H2O [cytosol] + L-Methionine [unknownCompartment2] → ADP [cytosol] + H+ [cytosol] + L-Methionine [cytosol] + Phosphate [cytosol] | several | - | COBRAProtein357 [BGL52_RS04455] | -
L-methionine transport in via proton symport | H+ [unknownCompartment2] + L-Methionine [unknownCompartment2] ⇌ H+ [cytosol] + L-Methionine [cytosol] | several | - | - | -
manganese transport via ABC system | ATP [cytosol] + H2O [cytosol] + Mn2+ [unknownCompartment2] → ADP [cytosol] + H+ [cytosol] + Mn2+ [cytosol] + Phosphate [cytosol] | several | 3.6.3.35 | COBRAProtein363 [BGL52_RS12250] or COBRAProtein364 [BGL52_RS12255] or COBRAProtein365 [BGL52_RS12260] | -
Nicotinic acid uptake | Nicotinate [unknownCompartment2] → Nicotinate [cytosol] | several | - | - | -
sodium transport out via proton antiport | H+ [unknownCompartment2] + Sodium [cytosol] → H+ [cytosol] + Sodium [unknownCompartment2] | several | - | COBRAProtein377 [BGL52_RS02830] or COBRAProtein378 [BGL52_RS05045] | -
ammonia transport via diffusion | Ammonium [unknownCompartment2] ⇌ Ammonium [cytosol] | several | - | COBRAProtein381 [BGL52_RS02860] or COBRAProtein380 [BGL52_RS00085] | -
nitrate transport via ABC system | ATP [cytosol] + H2O [cytosol] + Nitrate [unknownCompartment2] → ADP [cytosol] + H+ [cytosol] + Nitrate [cytosol] + Phosphate [cytosol] | several | - | COBRAProtein383 [BGL52_RS12370] | -
O2 transport in via diffusion | O2 [unknownCompartment2] ⇌ O2 [cytosol] | several | - | - | -
para aminobenzoic acid transport | 4-Aminobenzoate [unknownCompartment2] ⇌ 4-Aminobenzoate [cytosol] | several | - | - | -
pyridoxin transport via proton symport | H+ [unknownCompartment2] + Pyridoxine [unknownCompartment2] → H+ [cytosol] + Pyridoxine [cytosol] | several | - | - | -
Phenol transport | Phenol [cytosol] ⇌ Phenol [unknownCompartment2] | several | - | - | -
L-phenylalanine transport in/out via proton symport | H+ [unknownCompartment2] + L-Phenylalanine [unknownCompartment2] ⇌ H+ [cytosol] + L-Phenylalanine [cytosol] | several | - | - | -

Subsystem: Transport reactions